MNXR203895: reaction in the MetaNetX namespace

Reaction: H(+) [side 1] + ADP [side 1] + 2-hydroxy-atorvastatin-lactone-glucuronide [side 1] + phosphate [side 1] = ATP [side 1] + 2-hydroxy-atorvastatin-lactone-glucuronide [side 2] + H2O [side 1]
Mass and charge balanced. Transport between compartments.
Compounds:
- H(+) (MNXM1; mnx:PROTON), H, charge 1, SMILES [H+]
- ADP (MNXM40333; chebi:456216), C10H12N5O10P2, charge -3, SMILES NC1=NC=NC2=C1N=CN2[C@@H]1O[C@H](COP(=O)([O-])OP(=O)([O-])[O-])[C@@H](O)[C@H]1O
- 2-hydroxy-atorvastatin-lactone-glucuronide (MNXM744414; biggM:2hatvlacgluc), C39H41FN2O11, charge 0, SMILES CC(C)C1=C(C(=O)NC2=CC=CC=C2O)C(C2=CC=CC=C2)=C(C2=CC=C(F)C=C2)N1CCC1CC(OC2OC(C(=O)O)C(O)C(O)C2O)CC(=O)O1
- phosphate (MNXM9; chebi:43474), HO4P, charge -2, SMILES [H]OP(=O)([O-])[O-]
- ATP (MNXM3; chebi:30616), C10H12N5O13P3, charge -4, SMILES NC1=NC=NC2=C1N=CN2[C@@H]1O[C@H](COP(=O)([O-])OP(=O)([O-])OP(=O)([O-])[O-])[C@@H](O)[C@H]1O
- H2O (WATER; mnx:WATER), H2O, charge 0, SMILES [H]O[H]

The same reaction in each source database:
- VMH 2HATVLACGLUCabc: Water [cytosol] + ATP [cytosol] + 2-hydroxy-atorvastatin-lactone-glucuronide [extracellular] => h [cytosol] + ADP [cytosol] + hydrogenphosphate [cytosol] + 2-hydroxy-atorvastatin-lactone-glucuronide [cytosol]
